Organism: Homo sapiens
Source: UniProt tissue, tissue

Members (7):
1. CABYR, CATIP, CST8, GTF2A1L, SPESP1, TEX44, TXNDC2

Category: Elongating spermatids